cangrelor
Homo sapiens, Comparative Toxicogenomics Database, MeSH C117446

Cangrelor results in decreased activity of protein:
- P2RY12 (PMID 22273509)

Interactions in context:
- cangrelor results in decreased expression of and results in decreased activity of F3 protein (PMID 20200314)
- Indomethacin promotes the reaction [cangrelor results in decreased expression of and results in decreased activity of F3 protein] (PMID 20200314)
- cangrelor inhibits the reaction [Adenosine Diphosphate analog results in increased expression of [ITGA2B protein binds to ITGB3 protein]] (PMID 18404433)
- N(6)-methyl-2'-deoxyadenosine 3',5'-diphosphate promotes the reaction [cangrelor inhibits the reaction [Adenosine Diphosphate analog results in increased expression of [ITGA2B protein binds to ITGB3 protein]]] (PMID 18404433)
- [cangrelor binds to and results in decreased activity of P2RY12 protein] which results in decreased abundance of phosphatidylinositol 3,4,5-triphosphate (PMID 12606772)
- [cangrelor binds to and results in decreased activity of P2RY12 protein] which results in decreased phosphorylation of SYK protein (PMID 12606772)
- P2RY12 gene polymorphism affects the susceptibility to cangrelor (PMID 20126830)
- cangrelor inhibits the reaction [thrombin receptor-activating peptide SFLLRNPNDKY results in increased secretion of PF4 protein] (PMID 22273509)
- cangrelor inhibits the reaction [Adenosine Diphosphate analog results in increased expression of SELP protein] (PMID 18404433)
- N(6)-methyl-2'-deoxyadenosine 3',5'-diphosphate promotes the reaction [cangrelor inhibits the reaction [Adenosine Diphosphate analog results in increased expression of SELP protein]] (PMID 18404433)

Effects on cell and tissue processes:
- cangrelor results in decreased positive regulation of blood coagulation, in Blood (PMID 22273509)
- cangrelor inhibits the reaction [Adenosine Diphosphate results in increased positive regulation of peptidyl-tyrosine phosphorylation], in Blood Platelets, Cells, Cultured (PMID 22273509)
- cangrelor inhibits the reaction [[Adenosine Diphosphate results in increased positive regulation of peptidyl-tyrosine phosphorylation] which results in increased phosphorylation of EPHA4 protein modified form], in Blood Platelets, Cells, Cultured (PMID 22273509)
- cangrelor inhibits the reaction [[Adenosine Diphosphate results in increased positive regulation of peptidyl-tyrosine phosphorylation] which results in increased phosphorylation of EPHB1 protein modified form], in Blood Platelets, Cells, Cultured (PMID 22273509)
